Organism: Homo sapiens

Receptors in cell-cell communication lists:
- EGFR (Epidermal growth factor receptor): listed by Ramilowski 2015, iTALK; literature supported
- ERBB3 (Receptor tyrosine-protein kinase erbB-3): listed by Ramilowski 2015, iTALK; putative

Ligand: AREGB